PSME4: pathway-derived functional interactions
Reactome functional interaction network. Organism: Homo sapiens.

- PSME4 is acted on by [expression control] CEBPB, TAF1.
- PSME4 is functionally linked, without direction, to [same complex, shared input] ADRM1, PSMA1, PSMA2, PSMA3, PSMA5, PSMA6, PSMA7, PSMA8, PSMB1, PSMB2, PSMB3, PSMB4, PSMB5, PSMB6, PSMB7, PSMC1, PSMC2, PSMC3, PSMC4, PSMC5, PSMC6, PSMD1, PSMD11, PSMD12, PSMD13, PSMD14, PSMD2, PSMD3, PSMD6, PSMD7, PSMD8, SEM1.
- PSME4 is functionally linked, without direction, to [shared input] PAAF1, PSMD10, PSMD4, PSMD5.